TP53BP2: pathway-derived functional interactions
Reactome functional interaction network. Organism: Homo sapiens.

- TP53BP2 acts on and is inhibited (-) by [activation, inhibition] POU4F1.
- TP53BP2 is acted on by [expression control] EP300.
- TP53BP2 is functionally linked, without direction, to [same complex, same reaction, shared input] TP53.
- TP53BP2 is functionally linked, without direction, to [same complex, shared input] TP63, TP73.
- TP53BP2 is functionally linked, without direction, to [same reaction] CSE1L, SP1.